RTT10 (SGD:S000006104)
GO-CAM causal activity model. Organism: Saccharomyces cerevisiae S288C.

Annotated activities:
- RTT10 has no recorded molecular function [GO_REF:0000015]
- RTT10 acts in endocytic recycling [PMID 21880895]
- RTT10 acts in wobble position ribose methylation [PMID 22912484]
Other statements:
- RTT10 (located in cytoplasm) [PMID 21880895]
- RTT10 (located in endosome) [PMID 21880895]